Inhibition of Ras/Raf/MEK/ERK Pathway Signaling by a Stress-induced Phospho-regulatory Circuit
Inhibition of Ras/Raf/MEK/ERK Pathway Signaling by a Stress-induced Phospho-regulatory Circuit. Daniel A. Ritt, et al. Mol Cell. 2016 Dec 1;64(5):875-887. PMC5135640, F6

See text for details.
